Candidate Homo sapiens genes, from OCR of the figure and alias matching: PARP1, PTGS2, CASP3, APBB2, GSK3B, JUN, DUSP26

Caption: Network of molecular interactions linking DUSP26, SCARA3, APBB2, and PRLR with inflammation, oxidative stress, and signaling pathways. Genes marked in red shadow showed decreased expression in SRLV-SP goats relative to SRLV-SN goats
Paper: The Gene Expression Profile of Milk Somatic Cells of Small Ruminant Lentivirus-Seropositive and -Seronegative Dairy Goats (Capra hircus) During Their First Lactation. Joanna Pławińska-Czarnak, et al. Viruses. 2025 Jul;17(7). PMC12300109, F3
Pathway figure: Network of molecular interactions linking DUSP26, SCARA3, APBB2, and PRLR with inflammation, oxidative stress, and signaling pathways
